Pathway figure: Proposed effects of salubrinal on the xenotoxicant-activated ER stress signaling pathways
Paper: Experimental Evidence Shows Salubrinal, an eIF2α Dephosphorylation Inhibitor, Reduces Xenotoxicant-Induced Cellular Damage. Masato Matsuoka, et al. Int J Mol Sci. 2015 Jul;16(7):16275-16287. PMC4519949, Figure 2
Text mining of the figure suggests these Homo sapiens genes: TRAF2, EIF2A, ATF4

Caption: Proposed effects of salubrinal on the xenotoxicant-activated ER stress signaling pathways. Following exposure to xenotoxicants, ER stress activates the double-stranded RNA-activated protein kinase-like ER kinase (PERK)/eukaryotic translation initiation factor 2 alpha (eIF2α) pathway and the inositol-requiring enzyme 1 (IRE1)/tumor necrosis factor receptor-associated factor 2 (TRAF2) pathway, which are the two branches of the unfolded protein response (UPR). The enhancement or prolongation of eIF2α phosphorylation by salubrinal reduces global protein synthesis and the overall amount of ER stress, resulting in cell survival. In contrast to most proteins, the expression of activating transcription factor 4 (ATF4) is up-regulated through alternative translation and thus not impacted by the reduction in protein synthesis. The ATF4 protein balances between the signals leading to survival (by 78-kDa glucose-regulated protein (GRP78) and other UPR targets) and to apoptosis (by CCAAT/enhancer-binding protein homologous protein (CHOP)). Salubrinal might act on the IRE1/TRAF2 pathway that leads to the activation of apoptosis signal-regulating kinase 1 (ASK1)/c-Jun NH2-terminal kinase (JNK)-mediated, ASK1/p38-mediated, and caspase-12-dependent apoptotic pathways.
